Enzyme: acetyl-CoA C-acetyltransferase
EC 2.3.1.9
Class: Transferases > Acyltransferases > Transferring groups other than aminoacyl groups
Systematic name: acetyl-CoA:acetyl-CoA C-acetyltransferase
Also called: acetoacetyl-CoA thiolase; beta-acetoacetyl coenzyme A thiolase; 2-methylacetoacetyl-CoA thiolase [misleading]; 3-oxothiolase; acetyl coenzyme A thiolase; acetyl-CoA acetyltransferase; acetyl-CoA:N-acetyltransferase; thiolase II; type II thiolase

Reaction:
  2 acetyl-CoA = CoA + acetoacetyl-CoA (overall reaction)
  (1a) acetyl-CoA + [acetyl-CoA C-acetyltransferase]-L-cysteine = [acetyl-CoA C-acetyltransferase]-S-acetyl-L-cysteine + CoA
  (1b) [acetyl-CoA C-acetyltransferase]-S-acetyl-L-cysteine + acetyl-CoA = acetoacetyl-CoA + [acetyl-CoA C-acetyltransferase]-L-cysteine

Reactions in KEGG:
  2 Acetyl-CoA <=> CoA + Acetoacetyl-CoA (R00238)
  Propanoyl-CoA + Acetyl-CoA <=> CoA + 2-Methylacetoacetyl-CoA (R00927)
  Acetyl-CoA + Butanoyl-CoA <=> CoA + 3-Oxohexanoyl-CoA (R01177)

Substrates:
  acetyl-CoA; [acetyl-CoA C-acetyltransferase]-L-cysteine; [acetyl-CoA C-acetyltransferase]-S-acetyl-L-cysteine

Products:
  CoA; acetoacetyl-CoA; [acetyl-CoA C-acetyltransferase]-S-acetyl-L-cysteine; [acetyl-CoA C-acetyltransferase]-L-cysteine

Pathways:
  Fatty acid degradation (map00071)
  Valine, leucine and isoleucine degradation (map00280)
  Lysine degradation (map00310)
  Benzoate degradation (map00362)
  Tryptophan metabolism (map00380)
  Pyruvate metabolism (map00620)
  Glyoxylate and dicarboxylate metabolism (map00630)
  Butanoate metabolism (map00650)
  Carbon fixation pathways in prokaryotes (map00720)
  Terpenoid backbone biosynthesis (map00900)
  Metabolic pathways (map01100)
  Biosynthesis of secondary metabolites (map01110)
  Microbial metabolism in diverse environments (map01120)

Comment:
  The enzyme, found in both eukaryotes and prokaryotes, catalyses the Claisen condensation of an acetyl-CoA and an acyl-CoA (often another acetyl-CoA), leading to the formation of an acyl-CoA that is longer by two carbon atoms. The reaction starts with the acylation of a nucleophilic cysteine at the active site, usually by acetyl-CoA but potentially by a different acyl-CoA, with concomitant release of CoA. In the second step the acyl group is transferred to an acetyl-CoA molecule. cf. EC 2.3.1.16, acetyl-CoA C-acyltransferase.

Orthologs:
  acetyl-CoA C-acetyltransferase (ACAT, atoB, K00626): human ACAT1, ACAT2; budding yeast ERG10; Arabidopsis AACT1, ACAT2; E. coli atoB, yqeF

History:
  EC 2.3.1.9 created 1961, modified 2019

References:
  LYNEN F and OCHOA S. Enzymes of fatty acid metabolism. Biochim Biophys Acta 12:299-314 (1953) PMID:13115439
  STERN JR et al. Enzymes of ketone body metabolism. I. Purification of an acetoacetate-synthesizing enzyme from ox liver. J Biol Chem 235:313-7 (1960) PMID:13834445
